# Bacteriophage N4 adsorption protein B (nfrB, b0569, UniProt P0AFA5)

Organism: Escherichia coli K-12 MG1655
General function: transport
Specific function: Required for bacteriophage N4 adsorption. May be a component of the phage receptor.

## Gene Ontology
Function: ATP binding; integral component of membrane; plasma membrane; transport